Organism: Drosophila mojavensis (Fruit fly)

Member: Elongation factor G, mitochondrial, gene mEFG1, UniProt B4KKD5
  Location: Mitochondrion
  Function: Mitochondrial GTPase that catalyzes the GTP-dependent ribosomal translocation step during translation elongation. During this step, the ribosome changes from the pre-translocational (PRE) to the post-translocational (POST) state as the newly formed A-site-bound peptidyl-tRNA and P-site-bound deacylated tRNA move to the P and E sites, respectively. Catalyzes the coordinated movement of the two tRNA molecules, the mRNA and conformational changes in the ribosome. Essential during development as it acts as a retrograde signal from mitochondria to the nucleus to slow down cell proliferation if mitochondrial energy output is low (By similarity).
  Evidence for the pathway: by sequence model

Pathway: polypeptide chain elongation (protein biosynthesis) in Drosophila mojavensis (Fruit fly).
